Reaction: H2O + p-Nitrophenyl galacto-N-biose <-> p-Nitrophenol + D-Galactosyl-3-N-acetyl-beta-D-galactosamine (SABIO-RK)

Bifidobacterium bifidum: lacto-N-biosidase (EC 3.2.1.140), lnbB (B3TLD6). Source: Novel substrate specificities of two lacto-N-biosidases towards β-linked galacto-N-biose-containing oligosaccharides of globo H, Gb5, and GA1 (PMID 25839135).
  - p-Nitrophenyl galacto-N-biose + H2O => D-Galactosyl-3-N-acetyl-beta-D-galactosamine + p-Nitrophenol; rate law Michaelis-Menten; recombinant; 30 °C; Km(p-Nitrophenyl galacto-N-biose) 0 to 5e-05 M, kcat 4.9 s^-1, concentration(unknown compound) 0.0001 to 0.0008 mg/ml
Bifidobacterium longum: lacto-N-biosidase (EC 3.2.1.140), lnbX (P0DW93). Source: Novel substrate specificities of two lacto-N-biosidases towards β-linked galacto-N-biose-containing oligosaccharides of globo H, Gb5, and GA1 (PMID 25839135).
  - p-Nitrophenyl galacto-N-biose + H2O => D-Galactosyl-3-N-acetyl-beta-D-galactosamine + p-Nitrophenol; rate law Michaelis-Menten; recombinant; 30 °C; Km(p-Nitrophenyl galacto-N-biose) 0 to 5e-05 M, kcat 1.5 s^-1, concentration(unknown compound) 0.004 to 0.006 mg/ml
Bifidobacterium longum: lacto-N-biosidase (EC 3.2.1.140), lnbX (P0DW93). Source: Crystal structures of glycoside hydrolase family 136 lacto-N-biosidases from monkey gut- and human adult gut bacteria (PMID 35092420).
  - H2O + p-Nitrophenyl galacto-N-biose => D-Galactosyl-3-N-acetyl-beta-D-galactosamine + p-Nitrophenol
  values for mutant BlLnbXc C-terminal truncated (31-625), 25.0 °C: Km(p-Nitrophenyl galacto-N-biose) 5e-05 M, kcat(p-Nitrophenyl galacto-N-biose) 3.1 s^-1, kcat/Km(p-Nitrophenyl galacto-N-biose) 6.2e+04 M^-1 s^-1
Bifidobacterium saguini: lacto-N-biosidase (EC 3.2.1.140), A0A087D8U9. Source: Crystal structures of glycoside hydrolase family 136 lacto-N-biosidases from monkey gut- and human adult gut bacteria (PMID 35092420).
  - p-Nitrophenyl galacto-N-biose + H2O => D-Galactosyl-3-N-acetyl-beta-D-galactosamine + p-Nitrophenol
  values for mutant BsaXc C-terminal truncated (34-640), 25.0 °C: Km(p-Nitrophenyl galacto-N-biose) 3.7e-05 M, kcat(p-Nitrophenyl galacto-N-biose) 5.1 s^-1, kcat/Km(p-Nitrophenyl galacto-N-biose) 1.37e+05 M^-1 s^-1
Ruminococcus lactaris: lacto-N-biosidase (EC 3.2.1.140), RUMLAC_00599 (B5CMC4). Source: Crystal structures of glycoside hydrolase family 136 lacto-N-biosidases from monkey gut- and human adult gut bacteria (PMID 35092420).
  - H2O + p-Nitrophenyl galacto-N-biose => D-Galactosyl-3-N-acetyl-beta-D-galactosamine + p-Nitrophenol
  values for mutant RlXc C-terminal truncated (27-607), 25.0 °C: Km(p-Nitrophenyl galacto-N-biose) 9.2e-05 M, kcat(p-Nitrophenyl galacto-N-biose) 7.7 s^-1, kcat/Km(p-Nitrophenyl galacto-N-biose) 8.3e+04 M^-1 s^-1
Tyzzerella nexilis: lacto-N-biosidase (EC 3.2.1.140). Source: Crystal structures of glycoside hydrolase family 136 lacto-N-biosidases from monkey gut- and human adult gut bacteria (PMID 35092420).
  - p-Nitrophenyl galacto-N-biose + H2O => D-Galactosyl-3-N-acetyl-beta-D-galactosamine + p-Nitrophenol
  values for mutant TnXc C-terminal truncated (31-605), 25.0 °C: Km(p-Nitrophenyl galacto-N-biose) 9.9e-05 M, kcat(p-Nitrophenyl galacto-N-biose) 3.9 s^-1, kcat/Km(p-Nitrophenyl galacto-N-biose) 4e+04 M^-1 s^-1